A human signalling or metabolic network element (an asterisk marks a variant)

## Definition
GA1 -- GLB1 -> GA2 -- (HEXA,HEXB) -> LacCer

## Steps
1) GA1 (Asialo-GM1) is converted or moved to GA2 by GLB1.
2) GA2 is converted or moved to LacCer (Lactosylceramide) by (HEXA,HEXB).

## Metabolites
  GA1 (G00124)
  GA2 (G00123)
  Lactosylceramide (G00092)

## Genes
  GLB1; galactosidase beta 1 (GeneID 2720)
  HEXA; hexosaminidase subunit alpha (GeneID 3073)
  HEXB; hexosaminidase subunit beta (GeneID 3074)

Name of this network: Hydrolysis of GA1
KEGG network element N01711, Homo sapiens
Type: Reference

## Network maps
  Sphingolipid degradation (nt06014)

## Pathways
  Sphingolipid metabolism (hsa00600)
